Grin2d (MGI:MGI:95823)
GO-CAM causal activity model. Organism: Mus musculus.

Annotated activities:
- Grin2d has NMDA glutamate receptor activity [direct assay: PMID 1385220]
- Grin2d acts causally upstream of or within regulation of sensory perception of pain [mutant phenotype: PMID 10771345]
- Grin2d acts causally upstream of or within startle response [mutant phenotype: PMID 9718984]
- Grin2d acts causally upstream of or within not excitatory postsynaptic potential [mutant phenotype: PMID 12832518]
- Grin2d acts causally upstream of or within not detection of mechanical stimulus involved in sensory perception of pain [mutant phenotype: PMID 16190898]
- Grin2d acts causally upstream of or within adult locomotory behavior [mutant phenotype: PMID 8774946]
Other statements:
- Grin2d (located in synapse (part of brain)) [direct assay: PMID 8774946]